Regulon: sutR regulon
Organism: Escherichia coli K-12 MG1655
Source: CoryneRegNet 7
Regulator gene: b1434, DNA-binding transcriptional dual regulator SutR

Repressed targets (4):
Operon starting at b1922
  - fliA (b1922), RNA polymerase sigma factor FliA: experimental (RegulonDB)
  - tcyJ (b1920), cystine ABC transporter periplasmic binding protein: experimental (RegulonDB)
  - fliZ (b1921), DNA-binding transcriptional regulator FliZ: experimental (RegulonDB)
- cysE (b3607), serine acetyltransferase: experimental (RegulonDB)

Targets with both effects (1):
- sutR (b1434), DNA-binding transcriptional dual regulator SutR: site CGTTATAACGCACAAGTG, experimental (RegulonDB); site TGTACGCTATAACGCACGAGGT, experimental (RegulonDB)
